Reaction: Carboxylates + Diacylglycerides = Triacylglycerols + H2O
Not balanced or not checked.

The same reaction in each source database:
- ModelSEED: H2O + Triacylglycerols = H+ + Carboxylates + Diacylglycerides
- ModelSEED: H2O + Triacylglycerols = Carboxylates + Diacylglycerides

Names: hormone-sensitive lipase; GA 56; GEH; HORMONE SENSITIVE LIPASE; HSL; Lipase; Meito MY 30; PPL; RXN-7951.c; Takedo 1969-4-9; Tributyrase; Triglyceride lipase; Tween hydrolase; Tweenase; Tweenesterase; amano AP; amano B; amano CE; amano CES; amano P; amno N-AP; butyrinase; cacordase; capalase L; diacylglycerol acylhydrolase; glycerol ester hydrolase; glycerol-ester hydrolase; heparin releasable hepatic lipase; hepatic lipase; hepatic monoacylglycerol acyltransferase; lipase (ambiguous); lipazin; liver lipase; meito Sangyo OF lipase; post-heparin plasma protamine-resistant lipase; salt-resistant post-heparin lipase; steapsin; triacetinase; triacylglycerol acylhydrolase; triacylglycerol ester hydrolase
EC numbers: 3.1.1.3 (triacylglycerol lipase); 3.1.1.79 (hormone-sensitive lipase)
Source identifiers: ModelSEED rxn24526, ModelSEED rxn27384, ModelSEED rxn29925, ModelSEED rxn38813
MetaNetX MNXR177039
